Ligand: Epgn
Organism: Mus musculus
Protein name: Epigen

Receptors in cell-cell communication lists:
Egfr (Epidermal growth factor receptor): listed by Baccin 2020, Cain 2020, CellChatDB v2, CellTalkDB, ConnectomeDB2025, Ding 2016, LIANA mouse consensus, NicheNet v1, OmniPath ligrecextra, Skelly 2018; EPGN signalling; cell-cell contact; inferred from the human pair; stimulation; GrowthFactor; membrane ligand; curators' verdict: not expressed; PMID 27298358, 27635238, 28988771, 20513444
Erbb4 (Receptor tyrosine-protein kinase erbB-4): listed by NicheNet v1; predicted